The Raffinose Porin (RafY) Family (TC 1.B.15)
=============================================

Transporter Classification Database family. Class 1: Channels/Pores; subclass 1.B: β-Barrel Porins. Superfamily: Outer Membrane Pore-forming Protein I (OMPP-I) Superfamily. 5 transport systems.

1.B.15.1.1  Raffinose porin, RafY Gram-negative bacteria RafY of E. coli
  Substrates: raffinose
  Protein: P77076 - RafY - Escherichia coli - Cell outer membrane
  PMIDs: 9294435

1.B.15.1.2  Putative glycoporin
  Example: Putative porin of Vibrio shilonii [γ-Proteobacteria]
  Substrates: UDP-sugar
  Protein: A6CYR9 - Putative uncharacterized protein - Vibrio shilonii AK1 - 1 TMS

1.B.15.1.3  Putative porin
  Example: Putative porin of Polaromonas naphthalenivorans [β-Proteobacteria]
  Substrates: molecule
  Protein: A1VIS2 - Raffinose porin - Polaromonas naphthalenivorans (strain CJ2)

1.B.15.1.4  Putative porin of 374 aas
  Example: Putative porin of Vibrio harveyi [Proteobacteria]
  Substrates: molecule
  Protein: A7N5S9 - Uncharacterized protein - Vibrio harveyi (strain ATCC BAA-1116 / BB120) - 1 TMS

1.B.15.1.5  Putative porin
  Example: Putative porin of Pychromonas ingrahamii [Proteobacteria]
  Substrates: molecule
  Protein: A1T0X2 - Raffinose porin - Psychromonas ingrahamii (strain 37) - 1 TMS